EC 3.2.1.105: 3alpha(S)-strictosidine beta-glucosidase (BRENDA)
Reaction: strictosidine + H2O = D-glucose + strictosidine aglycone
Class: Hydrolases > Glycosylases > Glycosidases, i.e. enzymes that hydrolyse O- and S-glycosyl compounds
Synonyms: glucosidase, strictosidine beta-, SBG, SG, SGD, strictosidine beta-D-glucohydrolase, strictosidine beta-D-glucosidase, strictosidine beta-glucosidase, strictosidine glucosidase
KEGG pathways: Biosynthesis of secondary metabolites; Indole alkaloid biosynthesis
MetaCyc pathways: ajmaline and sarpagine biosynthesis; strychnine biosynthesis; vindoline, vindorosine and vinblastine biosynthesis

Protein:
- Catharanthus roseus, Strychnos mellodora, Tabernaemontana divaricata, Amsonia salicifolia, Catharanthus ovalis, Catharanthus pusillus, Catharanthus trichophyllus, Rauvolfia serpentina [Luijendijk 1998, Brandt 2000, Stevens 1993, Hemscheid 1980, Zarate 2001, Barleben 2005, Murata 2005, Yerkes 2007, Stockigt 2010, Nejat 2012]
- cell line 59 and cell line 6B; Tabernaemontana divaricata [Luijendijk 1996]
- cv. Dhawal; Catharanthus roseus [Shukla 2010]
- weak activity; Amsonia orientalis, Rauvolfia vomitoria, Vinca major [Hemscheid 1980]
- I6ZQ42; Uncaria tomentosa [Vera-Reyes 2013]
- Q9M7N7; Catharanthus roseus [Geerlings 2000, Guirimand 2010, Sun 2016]
- SGR1 (Q8GU20); Rauvolfia serpentina [Gerasimenko 2002, Xia 2012, Guirimand 2010, Xia 2015]

Natural substrates and products:
- involved In the indole alkaloid biosynthesis by hydrolyzing strictosidine to cathenamine; Catharanthus roseus [Brandt 2000]
- strictosidine + H2O -> D-glucose + strictosidine aglycone; Uncaria tomentosa, Catharanthus roseus, Rauvolfia serpentina [Vera-Reyes 2013, Nejat 2012, Xia 2015]
- strictosidine + H2O -> D-glucose + strictosidine aglycone (product: i.e. hemiacetal); Catharanthus roseus [Shukla 2010]
- strictosidine -> ?; Catharanthus roseus [Hemscheid 1980]
- strictosidine -> ? (enzyme in terpenoid indole alkaloid biosynthesis); Catharanthus roseus [Geerlings 2000]
- strictosidine -> ? (the enzyme may play an important role in steering the monoterpenoid indole alkaloid biosynthesis in a specific direction); Catharanthus roseus [Luijendijk 1998]

Substrates and products:
- no activity with secologanin, strictosamide or p-nitrophenyl-beta-D-glucopyranoside; Tabernaemontana divaricata [Luijendijk 1996]
- no substrates: strictosidine pentaacetate, vincoside, strictosidine lactam, vincoside lactam, raucafficrine, 1,2-dihydrocafficrine, 1-methyl-1,2-dihydrocarcafficrine, secologanin, loganin, 4-nitrophenylglucoside, arbutin, vanillin-glucoside, isatinoxim-glucoside, prunasin, rhapontin, rutin, sinigrin and zeatin-glucoside; Rauvolfia serpentina [Gerasimenko 2002]
- the enzyme does not accept raucaffricine as substrate; Rauvolfia serpentina [Xia 2012]
- 18,19-dihydrostrictosidine + H2O -> D-glucose + 18,19-dihydrostrictosidine aglycone; Rauvolfia serpentina [Gerasimenko 2002]
- 5-methylstrictosidine + H2O -> D-glucose + 5-methylstrictosidine aglycone; Catharanthus roseus [Yerkes 2007]
- 5alpha-carboxystrictosidine + H2O -> D-glucose + 5alpha-carboxystrictosidine aglycone; Rauvolfia serpentina [Gerasimenko 2002]
- 6-fluorostrictosidine + H2O -> D-glucose + 6-fluorostrictosidine aglycone; Catharanthus roseus [Yerkes 2007]
- 6-methoxystrictosidine + H2O -> D-glucose + 6-methoxystrictosidine aglycone; Catharanthus roseus [Yerkes 2007]
- 6-methylstrictosidine + H2O -> D-glucose + 6-methylstrictosidine aglycone; Catharanthus roseus [Yerkes 2007]
- 7-fluorostrictosidine + H2O -> D-glucose + 7-fluorostrictosidine aglycone; Catharanthus roseus [Yerkes 2007]
- 7-methoxystrictosidine + H2O -> D-glucose + 7-methoxystrictosidine aglycone; Catharanthus roseus [Yerkes 2007]
- 7-methylstrictosidine + H2O -> D-glucose + 7-methylstrictosidine aglycone; Catharanthus roseus [Yerkes 2007]
- 8-methylstrictosidine + H2O -> D-glucose + 8-methylstrictosidine aglycone; Catharanthus roseus [Yerkes 2007]
- dolichantoside + H2O -> ?; Strychnos mellodora [Brandt 2000]
- dolichantoside + H2O -> D-glucose + dolichantoside aglycone; Catharanthus roseus, Strychnos mellodora, Rauvolfia serpentina [Brandt 2000, Gerasimenko 2002]
- Nbeta-acetylstrictosidine + H2O -> D-glucose + Nbeta-acetylstrictosidine aglycone (weak substrate); Rauvolfia serpentina [Gerasimenko 2002]
- Nbeta-methylstrictosidine + H2O -> D-glucose + Nbeta-methylstrictosidine aglycone (weak substrate); Rauvolfia serpentina [Gerasimenko 2002]
- palicoside + H2O -> ?; Catharanthus roseus, Strychnos mellodora [Brandt 2000]
- palicoside + H2O -> D-glucose + palicoside aglycone; Catharanthus roseus, Strychnos mellodora [Brandt 2000]
- strictosidine + H2O -> D-glucose + strictosidine aglycone; Catharanthus roseus, Strychnos mellodora, Tabernaemontana divaricata, Rauvolfia serpentina [Luijendijk 1998, Brandt 2000, Stevens 1993, Geerlings 2000, Gerasimenko 2002, Yerkes 2007, Xia 2012]
- strictosidine + H2O -> D-glucose + strictosidine aglycone (The structural diversity of monoterpenoid indole alkaloids comes first from the deglucosylation of strictosidine by strictosidine beta-glucosidase. The unstable and versatile aglycone is biochemically converted by mostly uncharacterized enzyme reactions to the Corynanthe, Iboga and Aspidosperma classes of alkaloids such as ajmalicine, catharanthine and tabersonine, respectively); Catharanthus roseus [Murata 2005]
- strictosidine + H2O -> D-glucose + strictosidine aglycone (product: the major intermediate after rearrangement of the strictosidine aglycone is thought to be 21-hydroxyajmalicine); Tabernaemontana divaricata [Luijendijk 1996]
- strictosidine + H2O -> D-glucose + strictosidine aglycone (specific substrate); Rauvolfia serpentina, Catharanthus roseus [Guirimand 2010]
- vincoside + H2O -> ? (hydrolyzed at less than 10% of strictosidine); Catharanthus roseus [Hemscheid 1980]
- vincoside + H2O -> D-glucose + vincoside aglycone; Catharanthus roseus [Yerkes 2007]
- vincoside pent-4-yn-1-yl ester + H2O -> D-glucose + vincoside pent-4-yn-1-yl ester aglycone; Catharanthus roseus [Yerkes 2007]

Inhibitors (-):
- enzyme activity is not inhibited by raucaffricine; Rauvolfia serpentina [Xia 2012]
- no inhibition by N-(cyclohexyl)-beta-D-gluco-1,5-deoxa-pyranosylamine; Rauvolfia serpentina [Xia 2015]
- Cu2+ (1 mM); Catharanthus roseus [Luijendijk 1998]
- Cu2+ (8.8% inhibition at 1 mM); Rauvolfia serpentina [Gerasimenko 2002]
- D(+)-gluconic acid delta-lactone (enzyme I is much less sensitive than enzyme II); Catharanthus roseus [Hemscheid 1980]
- D(+)-gluconic acid delta-lactone (some inhibition at a concentration of 10 mM and higher); Tabernaemontana divaricata [Luijendijk 1996]
- D-gluconolactone (strong inhibitor); Catharanthus roseus, Strychnos mellodora [Brandt 2000]
- N-(bromobenzyl)-beta-D-gluco-1,5-deoxa-pyranosylamine (the inhibitor anchors exclusively in the catalytic active site by competition with appropriate enzyme substrates); Rauvolfia serpentina [Xia 2015]
- N-(cyclohexylmethyl)-beta-D-gluco-1,5-deoxa-pyranosylamine (the inhibitor anchors exclusively in the catalytic active site by competition with appropriate enzyme substrates); Rauvolfia serpentina [Xia 2015]
- serpentine (1 mM); Catharanthus roseus [Luijendijk 1998]
- serpentine (25.2% inhibition at 1 mM); Rauvolfia serpentina [Gerasimenko 2002]
- strictosidine (enzyme I shows substrate inhibition at 1 mM, enzyme II not); Catharanthus roseus [Hemscheid 1980]
- tryptamine (2.5 mM, 15% inhibition of enzyme I and II); Catharanthus roseus [Hemscheid 1980]

Ki:
- 0.127 mM for N-(bromobenzyl)-beta-D-gluco-1,5-deoxa-pyranosylamine (30°C, pH 5.0); Rauvolfia serpentina [Xia 2015]
- 6.7 mM for N-(cyclohexylmethyl)-beta-D-gluco-1,5-deoxa-pyranosylamine (30°C, pH 5.0); Rauvolfia serpentina [Xia 2015]

KM:
- 0.01-0.018 mM for strictosidine; Catharanthus roseus [Brandt 2000]
- 0.018 mM for strictosidine; Catharanthus roseus [Luijendijk 1998]
- 0.071 mM for 6-methylstrictosidine (pH 6.0, 37°C); Catharanthus roseus [Yerkes 2007]
- 0.092 mM for 7-methylstrictosidine (pH 6.0, 37°C); Catharanthus roseus [Yerkes 2007]
- 0.1 mM for strictosidine (enzyme II); Catharanthus roseus [Hemscheid 1980]
- 0.12 mM for 7-fluorostrictosidine (pH 6.0, 37°C); Catharanthus roseus [Yerkes 2007]
- 0.12 mM for strictosidine; Strychnos mellodora [Brandt 2000]
- 0.12 mM for strictosidine (pH 5, 30°C); Rauvolfia serpentina [Gerasimenko 2002]
- 0.12 mM for strictosidine (pH 6.3, 30°C); Strychnos mellodora [Brandt 2000]
- 0.12 mM for strictosidine (pH and temperature not specified in the publication); Rauvolfia serpentina [Xia 2012]
- 0.14 mM for 8-methylstrictosidine (pH 6.0, 37°C); Catharanthus roseus [Yerkes 2007]
- 0.15 mM for 6-fluorostrictosidine (pH 6.0, 37°C); Catharanthus roseus [Yerkes 2007]
- 0.2 mM for strictosidine (enzyme I); Catharanthus roseus [Hemscheid 1980]
- 0.22 mM for 5-methylstrictosidine (pH 6.0, 37°C); Catharanthus roseus [Yerkes 2007]
- 0.22 mM for strictosidine (pH 6.0, 37°C); Catharanthus roseus [Yerkes 2007]
- 0.25-0.33 mM for strictosidine (enzyme form SGIII); Tabernaemontana divaricata [Luijendijk 1996]
- 0.335 mM for palicoside; Strychnos mellodora [Brandt 2000]
- 0.335 mM for palicoside (pH 6.3, 30°C); Strychnos mellodora [Brandt 2000]
- 0.37 mM for 6-methoxystrictosidine (pH 6.0, 37°C); Catharanthus roseus [Yerkes 2007]
- 0.43 mM for 7-methoxystrictosidine (pH 6.0, 37°C); Catharanthus roseus [Yerkes 2007]
- 0.564 mM for dolichantoside; Strychnos mellodora [Brandt 2000]
- 0.564 mM for dolichantoside (pH 6.3, 30°C); Strychnos mellodora [Brandt 2000]
- 1 mM for strictosidine (above, enzyme form SGII); Tabernaemontana divaricata [Luijendijk 1996]
- 1.13 mM for dolichantoside; Catharanthus roseus [Brandt 2000]
- 1.13 mM for dolichantoside (pH 6.3, 30°C); Catharanthus roseus [Brandt 2000]
- 10 mM for strictosidine (pH 6.3, 30°C); Catharanthus roseus [Brandt 2000]
- 7.015 mM for palicoside; Catharanthus roseus [Brandt 2000]
- 7.015 mM for palicoside (pH 6.3, 30°C); Catharanthus roseus [Brandt 2000]

Function:
- metabolism (the enzyme catalyzes an intermediate step of terpenoid indole alkaloid biosynthesis and is involved in production of their precursor vindoline, pathway overview); Catharanthus roseus [Shukla 2010]
- metabolism (the enzyme is involved in terpenoid indole alkaloids biosynthesis pathway); Catharanthus roseus [Nejat 2012]

Expression:
- up-regulated (after elicitation with H2O2 or buthionine sulfoximine plus jasmonic acid the enzyme activity increases by 2.8 or 4.2fold, respectively. Enzyme transcript is also upregulated); Uncaria tomentosa [Vera-Reyes 2013]
- up-regulated (elicitation of suspension cultures with methyl jasmonate and Pythium aphanidermatum homogenate causes transcriptional upregulation of SGD and enhances the accumulation of total alkaloids); Catharanthus roseus [Shukla 2010]
- up-regulated (the enzyme is significant upregulated in plants experimentally and naturally infected with Spiroplasma citri); Catharanthus roseus [Nejat 2012]

Localisation:
- endoplasmic reticulum (most likely associated with endoplasmic reticulum); Catharanthus roseus [Geerlings 2000]
- nucleus; Rauvolfia serpentina, Catharanthus roseus [Guirimand 2010]
- vacuole (inside the vacuole, outside of the tonoplast); Catharanthus roseus, Tabernaemontana divaricata [Stevens 1993]

Source tissue:
- bark; Strychnos mellodora [Brandt 2000]
- bark (stem); Strychnos mellodora [Brandt 2000]
- callus; Catharanthus roseus [Shukla 2010]
- cell suspension culture; Tabernaemontana divaricata, Catharanthus roseus [Luijendijk 1996, Luijendijk 1998]
- cell suspension culture (differentiation is essential for expression of acetyl-CoA: 4-O-deacetylvindoline 4-O-acetyltransferase but not strictosidine beta-D-glucosidase, overview); Catharanthus roseus [Shukla 2010]
- epidermis (epidermis of aerial organs); Rauvolfia serpentina, Catharanthus roseus [Guirimand 2010]
- hairy root; Catharanthus roseus [Sun 2016]
- leaf; Strychnos mellodora [Brandt 2000]
- leaf epidermis (abaxial and adaxial); Catharanthus roseus [Murata 2005]
- root; Strychnos mellodora, Uncaria tomentosa [Brandt 2000, Vera-Reyes 2013]
- root (bark); Strychnos mellodora [Brandt 2000]
- shoot; Catharanthus roseus [Shukla 2010]
- shoot tip; Catharanthus roseus [Shukla 2010]

Subunits:
- x * 63000, SDS-PAGE; Catharanthus roseus [Luijendijk 1998, Geerlings 2000]
- x * 80000, SDS-PAGE; Strychnos mellodora [Brandt 2000]
- dimer (2 * 80000, SDS-PAGE); Strychnos mellodora [Brandt 2000]

Molecular weight:
- 187000 Da (enzyme form SGII, non-denaturing PAGE); Tabernaemontana divaricata [Luijendijk 1996]
- 190000 Da (enzyme form SGII, non-denaturing PAGE); Tabernaemontana divaricata [Luijendijk 1996]
- 200000 Da (native PAGE); Strychnos mellodora [Brandt 2000]
- 200000 Da (non-denaturing PAGE); Strychnos mellodora [Brandt 2000]
- 22000 Da (enzyme form SGII, non-denaturing PAGE); Tabernaemontana divaricata [Luijendijk 1996]
- 230000 Da (enzyme I, gel filtration); Catharanthus roseus [Hemscheid 1980]
- 250000 Da (enzyme form I, non-denaturing PAGE); Catharanthus roseus [Geerlings 2000]
- 31000 Da (enzyme form SGIII, non-denaturing PAGE); Tabernaemontana divaricata [Luijendijk 1996]
- 450000 Da (above, enzyme II, gel filtration); Catharanthus roseus [Hemscheid 1980]
- 450000 Da (gel filtration); Rauvolfia serpentina [Gerasimenko 2002]
- 500000 Da (enzyme form II, non-denaturing PAGE); Catharanthus roseus [Geerlings 2000]
- 63000 Da (x * 63000, SDS-PAGE); Catharanthus roseus [Luijendijk 1998, Geerlings 2000]
- 630000 Da (enzyme form III, non-denaturing PAGE); Catharanthus roseus [Geerlings 2000]
- 650000 native PAGE; Catharanthus roseus [Zarate 2001]
- 670000 Da (above, enzyme form SGI, gel filtration); Tabernaemontana divaricata [Luijendijk 1996]
- 80000 Da (2 * 80000, SDS-PAGE); Strychnos mellodora [Brandt 2000]
- 80000 Da (x * 80000, SDS-PAGE); Strychnos mellodora [Brandt 2000]

pH optimum:
- 4.5-5 (enzyme form SGI, a second pH-optimum at pH 7.0); Tabernaemontana divaricata [Luijendijk 1996]
- 5; Rauvolfia serpentina [Xia 2015]
- 5.2; Rauvolfia serpentina [Gerasimenko 2002]
- 6-6.4 (enzyme I and II); Catharanthus roseus [Hemscheid 1980]
- 6-8.5; Catharanthus roseus [Luijendijk 1998]
- 7 (enzyme form SGI, a second pH-optimum at pH 4.5-5.0); Tabernaemontana divaricata [Luijendijk 1996]

pH range:
- 4.2-8 (50% of maximal activity at oH 4.2, above pH 5.2 the activity slowly decreases up to pH 8); Rauvolfia serpentina [Gerasimenko 2002]

Temperature optimum:
- 30 °C; Catharanthus roseus [Hemscheid 1980]
- 30 °C (assay at); Rauvolfia serpentina [Xia 2015]
- 50 °C; Rauvolfia serpentina [Gerasimenko 2002]

pI:
- 6 (calculated from amino acid sequence); Rauvolfia serpentina [Gerasimenko 2002]

Thermal stability:
- 50 °C (stable at); Catharanthus roseus [Luijendijk 1998]

Stability:
- highly increased sensitivity for freezing and thawing after separation over Superose 6; Tabernaemontana divaricata [Luijendijk 1996]

Storage:
- -80°C, 50% loss of activity; Catharanthus roseus [Luijendijk 1998]
- -80°C, stable for 6 months; Tabernaemontana divaricata [Luijendijk 1996]
- 4°C, 24 h, stable; Tabernaemontana divaricata [Luijendijk 1996]

Crystal structure:
- 2.48 A resolution, sitting- and hanging-drop vapour diffusion, 0.3 M ammonium sulfate, 0.1 M sodium acetate, pH 4.6, 10% PEG 4000; Rauvolfia serpentina [Barleben 2005]
- enzyme in complex with the N-(bromobenzyl)-beta-D-gluco-1,5-deoxa-pyranosylamine or N-(cyclohexylmethyl)-beta-D-gluco-1,5-deoxa-pyranosylamine; Rauvolfia serpentina [Xia 2015]

Cloning:
- expressed in Escherichia coli strain JM109; Catharanthus roseus [Guirimand 2010]
- expressed in Nicotiana tabacum; Catharanthus roseus [Zarate 2001]
- expression in Escherichia coli; Catharanthus roseus [Yerkes 2007]
- expression in Escherichia coli M15 cells, functional co-expression with strictosidine synthase; Rauvolfia serpentina [Stockigt 2010]
- expression in Escherichia coli strain Top 10 with His-tag; Rauvolfia serpentina [Barleben 2005]
- expression in Saccharomyces cerevisiae; Catharanthus roseus [Geerlings 2000]
- functional co-expression in Escherichia coli strain M15 with strictosidine synthase, EC 4.3.3.2, resulting in cathenamine formation from administered tryptamine and secologanin; Rauvolfia serpentina [Stockigt 2010]
- fusion protein with intein tag, expressed in Escherichia coli; Rauvolfia serpentina [Gerasimenko 2002]
- heterologously expressed in Escherichia coli; Rauvolfia serpentina [Xia 2015]

Purification:
- 3 different enzyme forms; Catharanthus roseus [Luijendijk 1998, Geerlings 2000]
- homogeneity; Rauvolfia serpentina [Gerasimenko 2002]
- Ni-NTA column, dipeptidyl aminopeptidase, Mono Q column; Rauvolfia serpentina [Barleben 2005]
- partial, three enzyme forms: SGI, SGII and SGIII; Tabernaemontana divaricata [Luijendijk 1996]

Application:
- medicine (plays central role in indole alkaloid biosynthesis); Rauvolfia serpentina [Barleben 2005]
- pharmacology (Catharanthus roseus produces many pharmaceutically important terpenoid indole alkaloids (TIAs) such as vinblastine, vincristine, ajmalicine, and serpentine. Transcriptional regulator ORCA3 and strictosidine glucosidase (SGD) are both engineered in hairy roots under the control of a glucocorticoid-inducible promoter. Co-overexpression of ORCA3 and SGD result in a significant increase in serpentine by 44%, ajmalicine by 32%, catharanthine by 38%, tabersonine by 40%, lochnericine by 60% and hörhammericine by 56% . The total alkaloid pool is increased significantly by 47%. Combining overexpression of a positive regulator and a pathway gene which is not controlled by this regulator provides a way to enhance alkaloid production); Catharanthus roseus [Sun 2016]

Names used:
- ORCA3; Catharanthus roseus [Sun 2016]
- SBG; Catharanthus roseus [Nejat 2012]
- SG; Rauvolfia serpentina [Barleben 2005]
- SGD; Catharanthus roseus, Strychnos mellodora, Rauvolfia serpentina, Uncaria tomentosa [Brandt 2000, Murata 2005, Shukla 2010, Guirimand 2010, Vera-Reyes 2013, Nejat 2012]
- strictosidine beta-D-glucosidase; Catharanthus roseus, Rauvolfia serpentina [Shukla 2010, Guirimand 2010, Nejat 2012]
- strictosidine beta-glucosidase; Rauvolfia serpentina [Xia 2012]
- strictosidine glucosidase; Rauvolfia serpentina, Uncaria tomentosa [Stockigt 2010, Xia 2012, Vera-Reyes 2013, Xia 2015]

References:
[Luijendijk 1996] Luijendijk, T.J.C.; Nowak, A.; Verpoorte, R. Strictosidine glucosidase from suspension cultured cells of Tabernaemontana divaricata (1996), Phytochemistry, 41, 1451-1456.
[Luijendijk 1998] Luijendijk, T.J.C.; Stevens, L.H.; Verpoorte, R. Purification and characterization of strictosidine beta-D-glucosidase from Catharanthus roseus cell suspension cultures (1998), Plant Physiol. Biochem., 36, 419-425.
[Brandt 2000] Brandt, V.; Geerlings, A.; Tits, M.; Delaude, C.; van der Heijden, R.; Verpoorte, R.; Angenot, L. New strictosidine beta-glucosidase from Strychnos mellodora (2000), Plant Physiol. Biochem., 38, 187-192.
[Stevens 1993] Stevens, L.H.; Blom, T.J.M.; Verpoorte, R. Subcellular localization of tryptophan decarboxylase, strictosidine synthase and strictosidine glucosidase in suspension cultured cells of Catharanthus roseus and Tabernaemontana divaricata (1993), Plant Cell Rep., 12, 573-576.
[Geerlings 2000] Geerlings, A.; Martinez-Lozano Ibanez, M.; Memlink, J.; van der Heijden, R.; Verpoorte, R. Molecular cloning and analysis of strictosidine beta-D-glucosidase, an enzyme in terpenoid indole alkaloid biosynthesis in Catharanthus roseus (2000), J. Biol. Chem., 275, 3051-3056.
[Hemscheid 1980] Hemscheid, T.; Zenk, M.H. Glucosidases involved in indole alkaloid biosynthesis of Catharanthus cell culture (1980), FEBS Lett., 110, 187-191.
[Gerasimenko 2002] Gerasimenko, I.; Sheludko, Y.; Ma, X.; Stockigt, J. Heterologous expression of a Rauvolfia cDNA encoding strictosidine glucosidase, a biosynthetic key to over 2000 monoterpenoid indole alkaloids (2002), Eur. J. Biochem., 269, 2204-2213.
[Zarate 2001] Zarate, R.; Bonavia, M.; Geerlings, A.; van der Heijden, R.; Verpoorte, R. Expression of strictosidine beta-D-glucosidase cDNA from Catharanthus roseus, involved in the monoterpene indole alkaloid pathway, in a transgenic suspension culture of Nicotiana tabacum (2001), Plant Physiol. Biochem., 39, 763-769.
[Barleben 2005] Barleben, L.; Ma, X.; Koepke, J.; Peng, G.; Michel, H.; Stoeckigt, J. Expression, purification, crystallization and preliminary X-ray analysis of strictosidine glucosidase, an enzyme initiating biosynthetic pathways to a unique diversity of indole alkaloid skeletons (2005), Biochim. Biophys. Acta, 1747, 89-92.
[Murata 2005] Murata, J.; De Luca, V. localization of tabersonine 16-hydroxylase and 16-OH tabersonine-16-O-methyltransferase to leaf epidermal cells defines them as a major site of precursor biosynthesis in the vindoline pathway in Catharanthus roseus (2005), Plant J., 44, 581-594.
[Yerkes 2007] Yerkes, N.; Wu, J.X.; McCoy, E.; Galan, M.C.; Chen, S.; OConnor, S.E. Substrate specificity and diastereoselectivity of strictosidine glucosidase, a key enzyme in monoterpene indole alkaloid biosynthesis (2007), Bioorg. Med. Chem. Lett., 18, 3095-3098.
[Stockigt 2010] Stockigt, J.; Hammes, B.; Ruppert, M. Construction and expression of a dual vector for chemo-enzymatic synthesis of plant indole alkaloids in Escherichia coli (2010), Nat. Prod. Res., 24, 759-766.
[Shukla 2010] Shukla, A.K.; Shasany, A.K.; Verma, R.K.; Gupta, M.M.; Mathur, A.K.; Khanuja, S.P. Influence of cellular differentiation and elicitation on intermediate and late steps of terpenoid indole alkaloid biosynthesis in Catharanthus roseus (2010), Protoplasma, 242, 35-47.
[Xia 2012] Xia, L.; Ruppert, M.; Wang, M.; Panjikar, S.; Lin, H.; Rajendran, C.; Barleben, L.; Stoeckigt, J. Structures of alkaloid biosynthetic glucosidases decode substrate specificity (2012), ACS Chem. Biol., 7, 226-234.
[Guirimand 2010] Guirimand, G.; Courdavault, V.; Lanoue, A.; Mahroug, S.; Guihur, A.; Blanc, N.; Giglioli-Guivarch, N.; St-Pierre, B.; Burlat, V. Strictosidine activation in Apocynaceae: Towards a nuclear time bomb? (2010), BMC Plant Biol., 10, 182.
[Vera-Reyes 2013] Vera-Reyes, I.; Huerta-Heredia, A.A.; Ponce-Noyola, T.; Flores-Sanchez, I.J.; Esparza-Garcia, F.; Cerda-Garcia-Rojas, C.M.; Trejo-Tapia, G.; Ramos-Valdivia, A.C. Strictosidine-related enzymes involved in the alkaloid biosynthesis of Uncaria tomentosa root cultures grown under oxidative stress (2013), Biotechnol. Prog., 29, 621-630.
[Nejat 2012] Nejat, N.; Vadamalai, G.; Dickinson, M. Expression patterns of genes involved in the defense and stress response of Spiroplasma citri infected Madagascar periwinkle Catharanthus roseus (2012), Int. J. Mol. Sci., 13, 2301-2313.
[Xia 2015] Xia, L.; Lin, H.; Staniek, A.; Panjikar, S.; Ruppert, M.; Hilgers, P.; Williardt, J.; Rajendran, C.; Wang, M.; Warzecha, H.; Jäger, V.; Stöckigt, J. Ligand structures of synthetic deoxa-pyranosylamines with raucaffricine and strictosidine glucosidases provide structural insights into their binding and inhibitory behaviours (2015), J. Enzyme Inhib. Med. Chem., 30, 472-478 .
[Sun 2016] Sun, J.; Peebles, C.A. Engineering overexpression of ORCA3 and strictosidine glucosidase in Catharanthus roseus hairy roots increases alkaloid production (2016), Protoplasma, 253, 1255-1264 .